Category: Class I-like SAM-binding methyltransferase superfamily, RNA M5U methyltransferase
Organism: Homo sapiens
Source: UniProt family, family

Members (2):
TRMT2A, TRMT2B